PLOD2
Organism: Homo sapiens

Complexes listed under this subunit:
- PLOD2-FKBP10 complex: PLOD2, FKBP10 [CORUM; PMID 28378777]